EC 1.2.5.2: aldehyde dehydrogenase (quinone) (BRENDA) (part 2 of 2)

Aquino Neto, S.; Suda, E.; Xu, S.; Meredith, M.; De Andrade, A.; Minteer, S. Direct electron transfer-based bioanodes for ethanol biofuel cells using PQQ-dependent alcohol and aldehyde dehydrogenases (2013), Electrochim. Acta, 87, 323-329.
Organisms: Gluconobacter sp., Gluconobacter sp. 33 (DSM Z 3504), Gluconobacter sp. DSM 3504 / ATCC 15163
Substrates and products: acetaldehyde + 2,6-dichlorophenol indophenol -> acetate + reduced 2,6-dichlorophenol indophenol [Gluconobacter sp., Gluconobacter sp. 33 (DSM Z 3504), Gluconobacter sp. DSM 3504 / ATCC 15163]; acetaldehyde + phenazine methosulfate -> acetate + reduced phenazine methosulfate [Gluconobacter sp., Gluconobacter sp. 33 (DSM Z 3504), Gluconobacter sp. DSM 3504 / ATCC 15163]
KM: 3.86 mM for acetaldehyde (at pH 7.2 and 25°C) [Gluconobacter sp.]
Source tissue: culture condition:D-mannitol-grown cell [Gluconobacter sp.]
Subunits: heterodimer (1 * 80000 + 1 * 50000, SDS-PAGE) [Gluconobacter sp.]
Molecular weight: 50000 Da (1 * 80000 + 1 * 50000, SDS-PAGE) [Gluconobacter sp.]; 80000 Da (1 * 80000 + 1 * 50000, SDS-PAGE) [Gluconobacter sp.]; 141000 Da (gel filtration) [Gluconobacter sp.]
Storage: -20°C, purified enzyme, 30 days, remains stable [Gluconobacter sp.]; 4°C, purified enzyme, few days, remains stable [Gluconobacter sp.]
Purification: DEAE Toyo-Pearl 650M column chromatography and Sephadex G-100 gel filtration [Gluconobacter sp.]
Names used: PQQ-AldDH [Gluconobacter sp.]; pyrroloquinoline quinone-dependent aldehyde dehydrogenase [Gluconobacter sp.]

Xu, S.; Minteer, S. Investigating the impact of multi-heme pyrroloquinoline quinone-aldehyde dehydrogenase orientation on direct bioelectrocatalysis via site specific enzyme immobilization (2013), ACS Catal., 3, 1756-1763.
Organisms: Gluconobacter oxydans, Gluconobacter oxydans DSM 3504
Cloning: expression in Gluconobacter sp. DSM 3504 [Gluconobacter oxydans]
Application: synthesis (application in direct bioelectrocatalysis via site specific immobilization to form a monolayer of biocatalysts with a uniform orientation toward the gold electrode. Six-histidine tags at the N- or C-terminus of each of the three subunits are utilized as linking sites to performsite specific immobilization. The orientation of multi-subunit enzymes can affect direct electron transfer greatly by varying the electron tunneling distances. The favorable orientation allowing for a minimal heme c electron transfer distance shows a direct electron transfer rate 6.6fold higher than that with the orientation closest to the active site of the enzyme) [Gluconobacter oxydans]
Names used: PQQ-AlDH [Gluconobacter oxydans]; pyrroloquinoline quinone-dependent aldehyde dehydrogenase [Gluconobacter oxydans]

Zeiser, J.; Muehlenbeck, L.H.; Schweiger, P.; Deppenmeier, U. Characterization of a periplasmic quinoprotein from Sphingomonas wittichii that functions as aldehyde dehydrogenase (2014), Appl. Microbiol. Biotechnol., 98, 2067-2079.
Organisms: Rhizorhabdus wittichii, Rhizorhabdus wittichii DSM 6014
Protein: A5VEL7 [Rhizorhabdus wittichii, Rhizorhabdus wittichii DSM 6014]
Substrates and products: 3-methylbenzaldehyde + ferricyanide -> 3-methylbenzoic acid + ferrocyanide + H+ [Rhizorhabdus wittichii, Rhizorhabdus wittichii DSM 6014]; butanal + ferricyanide -> butanoic acid + ferrocyanide + H+ [Rhizorhabdus wittichii, Rhizorhabdus wittichii DSM 6014]; glycolaldehyde + ferricyanide -> hydroxyacetic acid + ferrocyanide + H+ [Rhizorhabdus wittichii, Rhizorhabdus wittichii DSM 6014]; glyoxal + ferricyanide -> oxoacetic acid + ferrocyanide + H+ [Rhizorhabdus wittichii, Rhizorhabdus wittichii DSM 6014]; L-sorbosone + ferricyanide -> ? + ferrocyanide + H+ [Rhizorhabdus wittichii]; methylglyoxal + ferricyanide -> 2-oxopropanoic acid + ferrocyanide + H+ [Rhizorhabdus wittichii]; the enzyme can also transfer electrons to the electron acceptor system DCPIP/PMS, but the activity is only 50% of the rate obtained with ferricyanide. Enzyme displays a broad substrate spectrum and oxidizes short- and medium-chain aliphatic aldehydes (C1-C6), ketoaldehydes, dialdehydes; some aromatic aldehydes and hydroxyaldehydes to the corresponding carboxylic acids [Rhizorhabdus wittichii, Rhizorhabdus wittichii DSM 6014]; phenylglyoxal + ferricyanide -> oxo(phenyl) acetic acid + ferrocyanide + H+ [Rhizorhabdus wittichii]; propanal + ferricyanide -> propanoic acid + ferrocyanide + H+ [Rhizorhabdus wittichii]; valeraldehyde + ferricyanide -> pentanoic acid + ferrocyanide + H+ [Rhizorhabdus wittichii]
Inhibitors (-): CuSO4 (10 mM, almost complete inhibition) [Rhizorhabdus wittichii]; EDTA (1 mM, 25% decrease in activity) [Rhizorhabdus wittichii]; FeCl3 (10 mM, almost complete inhibition) [Rhizorhabdus wittichii]; ZnSO4 (10 mM, almost complete inhibition) [Rhizorhabdus wittichii]
KM: 12.3 mM for Butanal (pH 8, 25°C) [Rhizorhabdus wittichii]
kcat/KM: 43 mM-1 s-1 for Butanal (pH 8, 25°C) [Rhizorhabdus wittichii]
Specific activity: 180 µmol/min/mg (substrate L-sorbosone, pH 8, 25°C) [Rhizorhabdus wittichii]; 1050 µmol/min/mg (substrate glyoxal, pH 8, 25°C) [Rhizorhabdus wittichii]; 1060 µmol/min/mg (substrate glycolaldehyde, pH 8, 25°C) [Rhizorhabdus wittichii]; 1170 µmol/min/mg (substrate 3-methylbenzaldehyde, pH 8, 25°C) [Rhizorhabdus wittichii]; 1450 µmol/min/mg (substrate valeraldehyde, pH 8, 25°C) [Rhizorhabdus wittichii]; 1690 µmol/min/mg (substrate methylglyoxal, pH 8, 25°C) [Rhizorhabdus wittichii]; 1740 µmol/min/mg (substrate propanal, pH 8, 25°C) [Rhizorhabdus wittichii]; 1900 µmol/min/mg (substrate phenylglyoxal, pH 8, 25°C) [Rhizorhabdus wittichii]; 2470 µmol/min/mg (substrate butanal, pH 8, 25°C) [Rhizorhabdus wittichii]
Function: physiological function (overproduction of enzyme Swit_4395 in Sphongomonas wittichii RW1 dramatically increases the tolerance of the bacterium toward butyraldehyde and thus might contribute to the detoxification of toxic aldehydes) [Rhizorhabdus wittichii]
Localisation: periplasm [Rhizorhabdus wittichii]
Subunits: dodecamer (12 * 39400, SDS-PAGE, 12 * 39300, calculated, 12 * 39329, MALDI-TOF, plus some octamer) [Rhizorhabdus wittichii]; octamer (minor protein band, 12 * 39400, SDS-PAGE, 12 * 39300, calculated, 12 * 39329, MALDI-TOF, plus dodecamer) [Rhizorhabdus wittichii]
Molecular weight: 39300 Da (12 * 39400, SDS-PAGE, 12 * 39300, calculated, 12 * 39329, MALDI-TOF, plus some octamer) [Rhizorhabdus wittichii]; 39300 Da (minor protein band, 12 * 39400, SDS-PAGE, 12 * 39300, calculated, 12 * 39329, MALDI-TOF, plus dodecamer) [Rhizorhabdus wittichii]; 39329 Da (12 * 39400, SDS-PAGE, 12 * 39300, calculated, 12 * 39329, MALDI-TOF, plus some octamer) [Rhizorhabdus wittichii]; 39329 Da (minor protein band, 12 * 39400, SDS-PAGE, 12 * 39300, calculated, 12 * 39329, MALDI-TOF, plus dodecamer) [Rhizorhabdus wittichii]; 39400 Da (12 * 39400, SDS-PAGE, 12 * 39300, calculated, 12 * 39329, MALDI-TOF, plus some octamer) [Rhizorhabdus wittichii]; 39400 Da (minor protein band, 12 * 39400, SDS-PAGE, 12 * 39300, calculated, 12 * 39329, MALDI-TOF, plus dodecamer) [Rhizorhabdus wittichii]; 330000 Da (PAGE, minor protein band) [Rhizorhabdus wittichii]; 450000 Da (PAGE) [Rhizorhabdus wittichii]
pH optimum: 9.5 [Rhizorhabdus wittichii]
Temperature optimum: 30 °C [Rhizorhabdus wittichii]
pH stability: 9.5 (half-life below 5 min) [Rhizorhabdus wittichii]
Cloning: expression in Escherichia coli [Rhizorhabdus wittichii]
Names used: glucose sorbosone dehydrogenase [Rhizorhabdus wittichii]; Swit_4395 [Rhizorhabdus wittichii]

Aquino Neto, S.; Hickey, D.P.; Milton, R.D.; De Andrade, A.R.; Minteer, S.D. High current density PQQ-dependent alcohol and aldehyde dehydrogenase bioanodes (2015), Biosens. Bioelectron., 72, 247-254.
Organisms: Gluconobacter oxydans, Gluconobacter oxydans DSM 3504
Application: synthesis (bioelectrooxidation of ethanol using pyrroloquinoline quinone-dependent alcohol and aldehyde dehydrogenase enzymes for biofuel cell applications. A modified Nafion membrane provides the best electrical communication between enzymes and the electrode surface,with catalytic currents as high as 16.8 mA/cm2. Direct electron transfer using the pyrroloquinoline quinone-dependent alcohol and aldehyde dehydrogenase still lacks high current density, while the bioanodes that operate via mediated electron transfer employing ferrocene-modified linear polyethyleneimine redox polymers show efficient energy conversion capability in ethanol/air biofuelcells) [Gluconobacter oxydans]

Gomez-Manzo, S.; Chavez-Pacheco, J.L.; Contreras-Zentella, M.; Sosa-Torres, M.E.; Arreguin-Espinosa, R.; Perez de la Mora, M.; Membrillo-Hernandez, J.; Escamilla, J.E. Molecular and catalytic properties of the aldehyde dehydrogenase of Gluconacetobacter diazotrophicus, a quinoheme protein containing pyrroloquinoline quinone, cytochrome b, and cytochrome c (2010), J. Bacteriol., 192, 5718-5724.
Organisms: Gluconacetobacter diazotrophicus, Gluconacetobacter diazotrophicus ATCC 49037
Substrates and products: acetaldehyde + 2 ferricyanide + H2O -> acetate + 2 ferrocyanide + 2 H+ [Gluconacetobacter diazotrophicus, Gluconacetobacter diazotrophicus ATCC 49037]; acetaldehyde + ferricyanide -> acetic acid + ferrocyanide + H+ [Gluconacetobacter diazotrophicus, Gluconacetobacter diazotrophicus ATCC 49037]; acetaldehyde + oxidized phenazine methosulfate -> acetic acid + reduced phenazine methosulfate [Gluconacetobacter diazotrophicus, Gluconacetobacter diazotrophicus ATCC 49037]; glutaraldehyde + 2 ferricyanide + H2O -> glutarate + 2 ferrocyanide + 2 H+ (26.4% compared to the activity with acetaldehyde) [Gluconacetobacter diazotrophicus]; glutaraldehyde + oxidized phenazine methosulfate -> glutaric acid + reduced phenazine methosulfate (26.5% of the activity with acetaldehyde) [Gluconacetobacter diazotrophicus]; formaldehyde and benzaldehyde are not oxidized at all. Aliphatic alcohols and sugar aldehydes, are not substrates. The enzyme is specific for aliphatic aldehydes (C2-C6) and is able to use ferricyanide or phenazine methosulfate plus 2,6-dichlorophenolindophenol as electron acceptors having optimal pH values of 3.5 and 7.0, respectively. Ubiquinone-1 is also able to accept electrons from the dithionite-reduced enzyme [Gluconacetobacter diazotrophicus, Gluconacetobacter diazotrophicus ATCC 49037]; no substrates: formaldehyde, benzaldehyde, aliphatic alcohols, sugar aldehydes [Gluconacetobacter diazotrophicus, Gluconacetobacter diazotrophicus ATCC 49037]; propanal + oxidized phenazine methosulfate -> propanoic acid + reduced phenazine methosulfate (72.7% of the activity with acetaldehyde) [Gluconacetobacter diazotrophicus]; propionaldehyde + 2 ferricyanide + H2O -> propionate + 2 ferrocyanide + 2 H+ (72.7% compared to the activity with acetaldehyde) [Gluconacetobacter diazotrophicus]
Cofactors: cytochrome b [Gluconacetobacter diazotrophicus]; cytochrome b (the enzyme complex contains one cytochrome b) [Gluconacetobacter diazotrophicus]; cytochrome c (the smaller subunit bears three cytochromes c) [Gluconacetobacter diazotrophicus]; pyrroloquinoline quinone [Gluconacetobacter diazotrophicus]
Inhibitors (-): CuSO4 (1 mM, cosubstrate ferricyanide, strong inhibition; 1 mM, strong inhibition) [Gluconacetobacter diazotrophicus]; HgCl2 (1 mM, cosubstrate ferricyanide, strong inhibition; 1 mM, strong inhibition) [Gluconacetobacter diazotrophicus]
KM: 3.3 mM for acetic acid (cosubstrate ferricyandie, pH 3.5, 30°C) [Gluconacetobacter diazotrophicus]
kcat: 22000 s-1 for acetic acid (cosubstrate ferricyandie, pH 3.5, 30°C) [Gluconacetobacter diazotrophicus]
kcat/KM: 6720 mM-1 s-1 for acetic acid (cosubstrate ferricyandie, pH 3.5, 30°C) [Gluconacetobacter diazotrophicus]
Localisation: membrane (membrane-bound complex) [Gluconacetobacter diazotrophicus]
Subunits: heterodimer (1 * 79700 + 1 * 50000, SDS-PAGE under denaturing conditions) [Gluconacetobacter diazotrophicus]; heterodimer (1 * 79700 and 1 * 50000,SDS-PAGE) [Gluconacetobacter diazotrophicus]
Molecular weight: 50000 Da (1 * 79700 + 1 * 50000, SDS-PAGE under denaturing conditions) [Gluconacetobacter diazotrophicus]; 79700 Da (1 * 79700 + 1 * 50000, SDS-PAGE under denaturing conditions) [Gluconacetobacter diazotrophicus]; 79700 Da (1 * 79700 and 1 * 50000,SDS-PAGE) [Gluconacetobacter diazotrophicus]; 129000 Da (PAGE) [Gluconacetobacter diazotrophicus]; 129000 Da (nondenaturing PAGE) [Gluconacetobacter diazotrophicus]
pH optimum: 3.5 (electron accceptor ferricyanide) [Gluconacetobacter diazotrophicus]; 3.5 (using ferricyanide as an electron acceptor, the enzyme shows an optimum pH of 3.5 that shifts to pH 7.0 when phenazine methosulfate plus 2,6-dichlorophenolindophenol are the electron acceptors) [Gluconacetobacter diazotrophicus]; 7 (electron acceptor phenazine methosulfate plus 2,6-dichlorophenolindophenol) [Gluconacetobacter diazotrophicus]; 7 (using ferricyanide as an electron acceptor, the enzyme shows an optimum pH of 3.5 that shifts to pH 7.0 when phenazine methosulfate plus 2,6-dichlorophenolindophenol are the electron acceptors) [Gluconacetobacter diazotrophicus]
pI: 5.2 (isoelectric focusing) [Gluconacetobacter diazotrophicus]
Storage: -70°C, stable for several months [Gluconacetobacter diazotrophicus]; -70°C, stable for weeks without appreciable loss of activity [Gluconacetobacter diazotrophicus]; 4°C, stable for several weeks [Gluconacetobacter diazotrophicus]; 4°C, stable for several weeks without appreciable loss of activity [Gluconacetobacter diazotrophicus]
Names used: aldehyde dehydrogenase (acceptor) [Gluconacetobacter diazotrophicus]